Luminal Breast Cancer
Organism: Homo sapiens
SIGNOR pathway: SIGNOR-LBC

Breast cancer is the most frequently occurring cancer in women in the developed world, with oestrogen receptor (ER)-positive disease representing around two- thirds of all cases. In this model we focus on ER-positive/HER2- negative breast cancer who results from mutations in four main signalling pathways: 1)PI3K/AKT/mTOR pathway; 2)cyclin D1 complex/Rb/E2F pathway; 3)TP53/MDM2 pathway; and 4) FGFR1 pathway. Genes from the PI3K/AKT/mTOR pathway are the most frequently mutated in luminal breast cancer; PI3K mutations are the most prevalent mutations and are identified in around 40% of cases; In luminal tumours, inhibition of the Rb protein is mediated through CCND1 (the gene coding for cyclin D1) or CDK4 amplification or overexpression, or loss of the endogenous CDK inhibitors (CDKN2A), these muatations prevent the inactivation of the E2F transcription factor, thus leading to cell cycle progression from G1 to S phase. The TCGA showed amplification of CCND1 in 29% of patients with luminal A tumours and in 58% of patients with luminal B tumours. Moreover, two-thirds of luminal B tumours may have defective p53 pathways, either through TP53 mutations or MDM2 amplification. Finally, FGFR signalling through FGF ligand dependent or independent activation has been implicated in oncogenesis, angiogenesis and treatment resistance in various tumour types. Indeed, FGFR1 amplification has been found in up to 10% of breast cancer tumours.

Causal relations, from stimulus to outcome:
INS (Insulin) [extracellular] up-regulates the activity of INSR [receptor] by binding.
  Evidence (PMID 2550426; Homo sapiens): Our previous studies indicated that amino acid residues 240-250 in the cysteine-rich region of the human insulin receptor alpha-subunit constitute a site in which insulin binds.

FGF1 (Fibroblast growth factor 1) [extracellular] up-regulates FGFR1 [receptor] by binding.
  Evidence (PMID 11030354; Homo sapiens): Crystal structure of a ternary fgf-fgfr-heparin complex reveals a dual role for heparin in fgfr binding and dimerization.

PDPK1 (3-phosphoinositide-dependent protein kinase 1) up-regulates the activity of AKT (protein family) by phosphorylation at Thr308 (KDGATMKtFCGTPEY).
  Evidence (PMID 15743829; Homo sapiens): 3-phosphoinositide-dependent kinase 1 (PDK1) phosphorylates the activation loop of a number of protein serine/threonine kinases of the AGC kinase superfamily, including protein kinase B (PKB; also called Akt),
  Evidence (PMID 15718470; Homo sapiens): Akt/PKB activation requires the phosphorylation of Thr308 in the activation loop by the phosphoinositide-dependent kinase 1 (PDK1) and Ser473 within the carboxyl-terminal hydrophobic motif by an unknown kinase.
  Evidence (PMID 10226025; Rattus norvegicus, brain): Protein kinase B (PKB) is activated by phosphorylation of Thr308 and of Ser473. Thr308 is phosphorylated by the 3-phosphoinositide-dependent protein kinase-1 (PDK1) but the identity of the kinase that phosphorylates Ser473 (provisionally termed PDK2) is unknown.
  Evidence (PMID 12808134; Mus musculus): Akt1 and akt2 are phosphorylated and activated by the protein kinase pdk1 at thr-308 or thr-309, respectively, in the activation t-loop, and further activation occurs through phosphorylation at ser-473 or ser-474, respectively. In this paper, we demonstrate that this is indeed the case, and report the purification and initial characterization of a 3 phosphoinositide-dependent protein kinase, pdk1, which activates pkb by phosphorylating it at thr308. Akt is directly phosphorylated and activated by pdk1. Akt/pkb activation requires the phosphorylation of thr308 in the activation loop by the phosphoinositide-dependent kinase 1 (pdk1).
  Evidence (PMID 9512493; Homo sapiens, muscle, skeletal muscle, myotube): The activation of PKBbeta and PKBamma by PDK11 was accompanied by the phosphorylation of the residues equivalent to Thr308 in PKBalpha, namely Thr309 (PKBbeta) and Thr305 (PKBgamma)

PDPK1 up-regulates the activity of MEK1/2 (protein family) by phosphorylation.
  Evidence (PMID 15175348; Homo sapiens, HEK-293 cell): In vitro kinase assay revealed that the direct targets of pdk1 in the mapk pathway were the upstream mapk kinases mek1 and mek2. The identified pdk1 phosphorylation sites in mek1 and mek2 are ser222 and ser226, respectively, and are known to be essential for full activation

PDPK1 up-regulates AKT (protein family) by phosphorylation.
  Evidence (PMID 21798082; Homo sapiens): Positive feedback involves mtorc2, which phosphorylates akt at serine 473, a phosphorylation required for maximum activation of akt in addition to phosphorylation at threonine 308 by pdk1.

PDPK1 up-regulates MEK1/2 (protein family) by phosphorylation.
  Evidence (PMID 15175348; Homo sapiens): The identified pdk1 phosphorylation sites in mek1 and mek2 are ser222 and ser226, respectively, and are known to be essential for full activation.

CDKN2A (Cyclin-dependent kinase inhibitor 2A) down-regulates the activity of CyclinD/CDK4 (complex) by binding.
  Evidence (PMID 11154267; Homo sapiens): Overexpression of p16INK4a in cells with functional pRb results in inhibition of both Cdk4- and Cdk6-associated kinase activity and pRb phosphorylation, with subsequent cell cycle arrest (46, 50). In addition, inhibition of D cyclin-Cdk4 complex formation by p16INK4a prevents sequestration of p21Cip1 and p27Kip1 by these complexes in early G1, leading to suppression of cyclin E-Cdk2 activity
  Evidence (PMID 8891723; Homo sapiens): The first group, including p16ink4a, p15ink4b,p18ink4cand p19ink4d, is specific for the g1 cdks,cdk4and cdk6, inhibiting the kinase activity of cyclin d/cdk4-cdk6 complexes on prb.

CDKN2A down-regulates Proliferation (phenotype) (indirect).
  Evidence (PMID 7972006; Homo sapiens, carcinoma cell): Transfection of the p16INK4 cDNA expression vector into carcinoma cells inhibits their colony-forming efficiency and the p16INK4 expressing cells are selected against with continued passage in vitro. These results are consistent with the hypothesis that p16INK4 is a tumor-suppressor protein and that genetic and epigenetic abnormalities in genes controlling the G1 checkpoint can lead to both escape from senescence and cancer formation.

PTEN (Phosphatidylinositol 3,4,5-trisphosphate 3-phosphatase and dual-specificity protein phosphatase PTEN) down-regulates the activity of PIK3CA (indirect).
  Evidence (PMID 18794881; Homo sapiens): The pten tumour suppressor is a lipid and protein phosphatase that inhibits phosphoinositide 3-kinase (pi3k)-dependent by dephosphorylating phosphatidylinositol 3,4,5-trisphosphate (ptdinsp(3)).

PTEN down-regulates the activity of AKT (protein family) (indirect).
  Evidence (PMID 19903340; Homo sapiens, DU-145 cell): PTEN-mediated suppression of the PI3K/AKT pathway is well established, accumulating evidence suggests that nuclear PTEN also plays a critical role in tumor suppression
  Evidence (PMID 20596030; Homo sapiens, leukemia cell): Exposure of eol-1r cells to imatinib failed to dephosphorylate akt, erk and stat5, although pdgfralpha was effectively inactivated. The forced expression of pten negatively regulated these signal pathways and sensitized eol-1r cells to imatinib.

INSR (Insulin receptor) [receptor] up-regulates the activity of IRS1 by phosphorylation at Tyr941 (EETGTEEyMKMDLGP), Tyr896 (EPKSPGEyVNIEFGS), Tyr989 (VPSSRGDyMTMQMSC), Tyr612 (TLHTDDGyMPMSPGV), Tyr632 (GRKGSGDyMPMSPKS), Tyr1229 (SSEDLSAyASISFQK), Tyr465 (GEEELSNyICMGGKG).
  Evidence (PMID 7651388; Rattus norvegicus, adipocyte): All known IRS proteins contain multiple YXXM motifs that upon phosphorylation by activated insulin receptors A previous study using phosphopeptides suggested that tyrosine-phosphorylated YXXM motifs at positions 608 and 939 in rat IRS-1 bind with high affinity to SH2 domains of p85, and motifs at positions 460 and 987 bind with lower affinity (10).
  Evidence (PMID 12220227; Homo sapiens): Here we show that stimulation by insulin of freshly isolated primary adipocytes resulted in the expected rapid tyrosine phosphorylation of the insulin receptor, IRS-1 and IRS-3. Inhibition of PI 3-kinase enhanced the insulin-stimulated phosphorylation of IRS-1 on (i) Tyr(612) and Tyr(941) (p85 binding sites), concomitant with an increased association of the p85 subunit of PI 3-kinase; (ii) Tyr(896) (a Grb2 binding site); and (iii) Tyr(1229) (an SHP-2 binding site), although little or no binding of SHP-2 to IRS-1 was detectable under any conditions.
  Evidence (PMID 11416002; Rattus norvegicus): All known IRS proteins contain multiple YXXM motifs that upon phosphorylation by activated insulin re- ceptors Tyr(612) and Tyr(632) in human insulin receptor substrate-1 are important for full activation of insulin-stimulated phosphatidylinositol 3-kinase activity and translocation of GLUT4 in adipose cells
  Evidence (PMID 7651388; Cricetulus griseus, CHO cell): Therefore, during insulin stimulation irs-1 undergoes tyrosine phosphorylation, and a portion of tyrosine phosphorylated irs-1 associated with the insulin receptor. The insulin receptor substrate-1 (irs-1) is rapidly phosphorylated on several tyrosine residues by the activated insulin receptor. Insulin signals are mediated through tyrosine phosphorylation of specific proteins such as insulin receptor substrate 1 (irs-1) and shc by the activated insulin receptor (ir).

FGFR1 (Fibroblast growth factor receptor 1) [receptor] up-regulates MEK1/2 (protein family) (indirect).
  Evidence (PMID 12270934; Homo sapiens): Fibroblast growth factor-2 (FGF-2), in the presence of dexamethasone, isobutylmethylxanthine, and insulin, induces a prolonged activation of the MEK/ERK signaling pathway, which lasts for at least 12 h post-induction, and this activity is less sensitive to the MEK inhibitors

FGFR1 [receptor] up-regulates the activity of FRS2 [receptor] by phosphorylation.
  Evidence (PMID 9182757; Rattus norvegicus, L-6 myoblast cell): In this report, we demonstrate that FGF stimulation induces tyrosine phosphorylation of a novel lipid anchored docking protein, termed FRS2, that forms a complex with Grb2/Sos, thus linking FGF-receptor activation to the Ras/MAPK signaling pathway.

PIK3CA (Phosphatidylinositol 4,5-bisphosphate 3-kinase catalytic subunit alpha isoform) up-regulates the activity of AKT (protein family) (indirect).
  Evidence (PMID 19573809; Homo sapiens, breast cancer cell): However, here we show through phosphoprotein profiling and functional genomic studies that many PIK3CA mutant cancer cell lines and human breast tumors exhibit only minimal AKT activation and a diminished reliance on AKT for anchorage-independent growth

PIK3CA up-regulates the activity of AKT (protein family) by phosphorylation.
  Evidence (PMID 12167717; Homo sapiens): PKB induction requires phosphorylation of two critical residues, threonine 308 in the activation loop and serine 473 near the carboxyl terminus. Membrane localization of PKB was found to be a primary determinant of serine 473 phosphorylation. PI3K activity was equally important for promoting phosphorylation of serine 473,

PIK3CA down-regulates the activity of IRS1 (indirect).
  Evidence (PMID 11160134; Homo sapiens): Ly294002 or wortmannin were used to determine whether pi 3-kinasedependent pathways mediate ser307 phosphorylation during insulin/igf-1 or TNF-alpha Stimulation. As expected, the pi-3 kinase inhibitors ly294002 or wortmannin inhibited activation of pkb/akt in insulin or igf-1 stimulated 3t3-l1 preadipocytes, but were without effect on erk1/2. these results suggest that elements of the pi 3-kinase cascade mediate insulin/igf-1stimulated phosphorylation of ser307

PIK3CA up-regulates Survival (phenotype) (indirect).
  Evidence (PMID 14665640; Chlorocebus aethiops, COS cell): Signal transduction pathways triggered by Tie2 have been extensively examined. Tyr-1101of Tie2 directly associates in a phosphotyrosine (pTyr)-dependent manner with the p85 regulatory subunit of phosphatidylinositol (PI) 3-kinase, which in turn activate PI 3-kinase, leading to cell motility and survival

CyclinD/CDK4 (complex: CDK4, CCND1) down-regulates the activity of RB1 by phosphorylation at Thr5 (tPRKTAAT), Ser788 (PIPHIPRsPYKFPSS), Thr356 (DSFETQRtPRKSNLD), Ser780 (STRPPTLsPIPHIPR), Ser795 (SPYKFPSsPLRIPGG), Thr826 (LPTPTKMtPRSRILV).
  Evidence (PMID 9139732; in vitro): In summary, we have shown evidence that CDK4-cyclin D1 phosphorylates Thr5, Ser249, Thr252, Thr356, Thr373, Ser788, Ser795, Ser807, Ser811, and Thr826 of pRB.
  Evidence (PMID 23336272; Homo sapiens, breast cancer cell): Cyclin d1 is known to activate cdk4, which then phosphorylates the rb protein, leading to cell cycle progression.
  Evidence (PMID 9139732; Homo sapiens): We demonstrate that phosphorylation by either cdk2-cyclin a, which phosphorylates t821, or cdk4-cyclin d1, which phosphorylates threonine 826, can disable prb for subsequent binding of an lxcxe protein.

AKT (protein family: AKT1, AKT2, AKT3) up-regulates Proliferation (phenotype) (indirect).
  Evidence (PMID 24743741; Homo sapiens): Activation of PDGFRα stimulates proliferation of PDGFRα(+) cells through PI3K-Akt and MEK2-MAPK signaling pathways, and aberrant accumulation of PDGFRα(+) cells was conspicuous in muscles of patients with both genetic and non-genetic muscle diseases.
  Evidence (PMID 16982699; Mus musculus): Protein kinase B (PKB/Akt) is an important modulator of insulin signaling, cell proliferation, and survival. Using small interfering RNA duplexes in nontransformed mammalian cells, we show that only Akt1 is essential for cell proliferation

AKT (protein family) down-regulates BRAF by phosphorylation at Thr440 (EDRNRMKtLGRRDSS), Ser428 (GPQRERKsSSSSEDR), Ser364 (FGQRDRSsSAPNVHI).
  Evidence (PMID 10869359; Homo sapiens): We show that phosphorylation of b-raf by akt occurs at multiple residues within its amino terminal regulatory domain, at both the conserved and unique phosphorylation sites. Akt phosphorylated b-raf on s364 and s428 to inactivate its kinase activity b-raf contains three akt consensus sites, table i. One site, ser364 is conserved with c-raf;however, two sites, ser428 and thr439, are unique to b-raf

AKT (protein family) up-regulates Survival (phenotype) (indirect).
  Evidence (PMID 15526160; Homo sapiens, mast cell): c-Kit promotes survival via PI3-kinase-dependent activation of Akt and phosphorylation of Bad, a pro-apoptotic molecule, at S136 in vivo.
  Evidence (PMID 16288293; Homo sapiens): Akt promotes both cell growth and cell survival by inactivating its downstream substrates including GSK3, BAD, FOXO and TSC2.

AKT (protein family) up-regulates ESR1 [nuclear factor] by phosphorylation at Ser104 (FPPLNSVsPSPLMLL), Ser118 (LHPPPQLsPFLQPHG), Ser106 (PLNSVSPsPLMLLHP), Ser167 (GGRERLAsTNDKGSM).
  Evidence (PMID 11108261; Homo sapiens): Studies using mutants of er-alpha demonstrated that akt increased estrogen receptor activity through the amino-terminal activation function-1 (af-1). Serines s104 s106, s118, and s167 appear to play a role in the activation of er-alpha by akt.

AKT (protein family) up-regulates the activity of MDM2 by phosphorylation at Ser188 (RKRHKSDsISLSFDE), Ser166 (SSRRRAIsETEENSD), Ser186 (RQRKRHKsDSISLSF).
  Evidence (PMID 15169778; Homo sapiens): Stabilization of mdm2 via decreased ubiquitination is mediated by protein kinase b/akt-dependent phosphorylationhere we show that pkb inhibits mdm2 self-ubiquitination via phosphorylation of mdm2 on ser(166) and ser(188)
  Evidence (PMID 15169778; Homo sapiens): Stabilization of mdm2 via decreased ubiquitination is mediated by protein kinase b/akt-dependent phosphorylation.
  Evidence (PMID 11504915; Homo sapiens): Mitogen-induced activation of phosphatidylinositol 3-kinase (pi3-kinase) and its downstream target, the akt/pkb serine-threonine kinase, results in phosphorylation of mdm2 on serine 166 and serine 186. Phosphorylation on these sites is necessary for translocation of mdm2 from the cytoplasm into the nucleus.Both akt expression and serum treatment induced phosphorylation of mdm2 at ser186.

AKT (protein family) down-regulates the activity of TSC (complex) by phosphorylation.
  Evidence (PMID 19593385; Mus musculus, 3T3-L1 cell): In examining the requirements for different Akt-mediated phosphorylation sites on TSC2, we find that only TSC2 mutants lacking all five previously identified Akt sites fully block insulin-stimulated mTORC1 signaling in reconstituted Tsc2 null cells, and this mutant also inhibits adipogenesis

AKT (protein family) up-regulates the activity of mTORC1 (complex) by phosphorylation.
  Evidence (PMID 20138985; Homo sapiens, muscle, skeletal muscle, myotube): Pras40 is an insulin-regulated inhibitor of the mtorc1 protein kinase. Insulin stimulates akt/pkb-mediated phosphorylation of pras40, which prevents its inhibition of mtorc1 in cells and in vitro. Phosphorylation of pras40 on thr246 by pkb/akt facilitates efficient phosphorylation of ser183 by mtorc1.
  Evidence (PMID 19593385; Mus musculus, 3T3-L1 cell): In examining the requirements for different Akt-mediated phosphorylation sites on TSC2, we find that only TSC2 mutants lacking all five previously identified Akt sites fully block insulin-stimulated mTORC1 signaling in reconstituted Tsc2 null cells, and this mutant also inhibits adipogenesis

MEK1/2 (protein family: MAP2K2, MAP2K1) down-regulates IRS1 by phosphorylation at Ser307 (TRRSRTEsITATSPA).
  Evidence (PMID 11160134; Homo sapiens, muscle): Thus, at least three kinases mediate phosphorylation of ser307, including jnk, serine kinases in the pi 3-kinase cascade that are activated byinsulinor igf-1, and mek1-sensitive kinase cascades during tnf-alfa stimulation.

MEK1/2 (protein family) up-regulates ERK1/2 (protein family) by phosphorylation.
  Evidence (PMID 11971971; Homo sapiens): Mapk1 is phosphorylated by map2k1/mek1 and map2k2/mek2 on thr-185 and tyr-187 in response to external stimuli like insulin or ngf. Both phosphorylations are required for activity.

MEK1/2 (protein family) up-regulates the activity of ERK1/2 (protein family) by phosphorylation.
  Evidence (PMID 11730323; Mus musculus): Raf proteins have been shown to phosphorylate and activate MAPKKs (MAP kinase kinases) called MEKs (MAPK or ERK kinases) which in turn phosphorylate and activate MAPKs (MAP kinases) called ERKs

FRS2 (Fibroblast growth factor receptor substrate 2) [receptor] up-regulates the activity of GRB2 by binding.
  Evidence (PMID 9182757; Rattus norvegicus, L-6 myoblast cell): In this report, we demonstrate that FGF stimulation induces tyrosine phosphorylation of a novel lipid anchored docking protein, termed FRS2, that forms a complex with Grb2/Sos, thus linking FGF-receptor activation to the Ras/MAPK signaling pathway.

RB1 (Retinoblastoma-associated protein) down-regulates Proliferation (phenotype) (indirect).
  Evidence (PMID 21524151; Homo sapiens): Consistent with this, the magnitude of the response (i.e. the fraction of cells undergoing arrest) appears to diminish the closer the cells are to the time of S-phase entry. The existence of a time gap between full pRb phosphorylation and S-phase entry is also consistent with the notion that E2F, once released from pRb, transcriptionally activates factors needed for S-phase entry, a process which likely requires a significant amount of time.

RB1 down-regulates G1/S_transition (phenotype) (indirect).
  Evidence (PMID 21524151; Homo sapiens): In its hypophosphorylated state, pRb binds transcription factors of the E2F family which are required for cell cycle progression. As the level of CyclinD/Cdk4/6 complexes increases, pRb becomes phosphorylated and progression through G1 occurs. At a critical level of phosphorylation, E2F is released from pRb. This activates the transcription of CyclinE which complexes with Cdk2 to fully release pRb repression by further phosphorylation, establishing a positive feedback loop. E2F further promotes the transcription of S-phase genes. Thus, CyclinD/Cdk4/6 and CyclinE/Cdk2 together regulate S-phase entry via phosphorylating pRb, which controls pRb binding to E2F

RB1 down-regulates the activity of E2F1 [nuclear factor] by binding.
  Evidence (PMID 8255752; Homo sapiens): E2f binds rb. E2f activation domain is the target for rb-induced repression. Rb can silence the 57 residue e2f activation domain. Rb can mask e2f residues involved in the activation process, possibly by mimicking a component of the transcriptional machinery

BRAF (Serine/threonine-protein kinase B-raf) up-regulates the activity of MEK1/2 (protein family) by phosphorylation.
  Evidence (PMID 8413257; in vitro): Raf-1 phosphorylation of MEK activated it, as judged by its ability to stimulate the phosphorylation of myelin basic protein by glutathione S-transferase-ERK1.
  Evidence (PMID 21900390; Homo sapiens): BRAFV600E has been shown to initiate thyroid follicular cell transformation. The BRAFV600E mutation disrupts the hydrophobic interaction, enabling the BRAF kinase to fold into a catalytically active formation, resulting in an almost 500-fold increase in kinase activity. Mutant BRAF can dimerize and activate MEK without Ras activation.
  Evidence (PMID 8131746; Mus musculus): Activation of mek family kinases requires phosphorylation of two conserved ser/thr residueserine residues 218 and 222 of human mek1 are the primary sites for phosphorylation by c-raf.

BRAF up-regulates MEK1/2 (protein family) by phosphorylation.
  Evidence (PMID 8668348; Homo sapiens): We show that, consequently, b-raf interacts with mek-1 and mek-2 with a better affinity than does c-raf-1, thus strengthening the notion that b-raf is a stronger mek activator than c-raf-l.

BRAF up-regulates the activity of ERK1/2 (protein family) (indirect).
  Evidence (PMID 21900390; Homo sapiens): RAF, a cytoplasmic serine-threonine protein kinase, is a member of the RAS-RAF-MEK-ERK cell-signaling pathway [also known as the MAP kinase (MAPK) pathway], and it plays an essential role in mediating cellular differentiation, proliferation, senescence, and survival in response to extracellular cues. Raf phosphorylates and activates MAP-ERK kinase (MEK), which phosphorylates and activates extracellular signal-regulated kinase (ERK).

IRS1 (Insulin receptor substrate 1) up-regulates the activity of PIK3CA by binding.
  Evidence (PMID 20966354; Homo sapiens): Irs proteins are capable of both regulating and activating pi3k, depending on the cell of origin.

IRS1 up-regulates the activity of GRB2 by binding.
  Evidence (PMID 11259577; Homo sapiens, brown adipose tissue): Association ofinsulinreceptor substrate 1 (irs-1) y895 with grb-2 mediates theinsulinsignaling involved in irs-1-deficient brown adipocyte mitogenesis.

MDM2 (E3 ubiquitin-protein ligase Mdm2) destabilizes TP53 [nuclear factor] by ubiquitination.
  Evidence (PMID 22337874; Homo sapiens): The E3 ubiquitin ligase, MDM2, uses a dual-site mechanism to ubiquitinate and degrade the tumor suppressor protein p53, involving interactions with the N-terminal hydrophobic pocket and the acidic domain of MDM2.
  Evidence (PMID 10935507; Homo sapiens): Many posttranslational modifications of p53, such as phosphorylation, dephosphorylation, acetylation and ribosylation, have been shown to occur following cellular stress. Some of these modifications may activate the p53 protein, interfere with MDM2 binding and/or dictate cellular localization of p53.
  Evidence (PMID 23150757; Homo sapiens): Dual Roles of MDM2 in the Regulation of p53: Ubiquitination Dependent and Ubiquitination Independent Mechanisms of MDM2 Repression of p53 Activity

TSC (complex: TSC2, TSC1) down-regulates the activity of mTORC1 (complex) (indirect).
  Evidence (PMID 12271141; Homo sapiens, HEK-293 cell, U2-OS cell): These findings strongly implicate the tuberin-hamartin tumor suppressor complex as an inhibitor of mtor

TSC (complex) down-regulates the activity of RHEB as a GTPase-activating protein.
  Evidence (PMID 15340059; Homo sapiens): Tsc2 functions as a gap to inhibit rheb activity. Tsc2 displays gap (gtpase-activating protein) activity specifically towards the small g protein rheb and inhibits its ability to stimulate the mtor signaling pathway. It has recently been shown that tsc2 has gtpase-activating protein (gap) activity towards the ras family small gtpase rheb (ras homolog enriched in brain), and tsc1/2 antagonizes the mtor signaling pathway via stimulation of gtp hydrolysis of rheb.

mTORC1 (complex: MTOR, RPTOR, DEPTOR, AKT1S1, MLST8) up-regulates Proliferation (phenotype) (indirect).
  Evidence (PMID 20508131; Homo sapiens, HEK-293 cell): The mammalian target of rapamycin complex 1 (mTORC1) integrates mitogen and nutrient signals to control cell proliferation and cell size.
  Evidence (PMID 15829723; Homo sapiens, skeletal muscle): Phosphorylation of mTOR by Akt leads to mTOR activation (40, 52) and the subsequent activation of p70S6K (47). This latter event has great potential importance for the promotion of muscle growth by the IGF-I/Akt/mTOR pathway, because p70S6k is a potent stimulator of protein synthesis that can be activated by increases in muscle contraction

mTORC1 (complex) up-regulates Cell_growth (phenotype) (indirect).
  Evidence (PMID 23863160; Homo sapiens): Cellular energy and nutrient status will dictate whether mTORC1 takes over and drives cell growth or conversely whether AMPK becomes active once again to drive consecutive waves of autophagy thorough ULK1.

ERK1/2 (protein family: MAPK3, MAPK1) up-regulates Proliferation (phenotype) (indirect).
  Evidence (PMID 24743741; Homo sapiens): Activation of PDGFRα stimulates proliferation of PDGFRα(+) cells through PI3K-Akt and MEK2-MAPK signaling pathways, and aberrant accumulation of PDGFRα(+) cells was conspicuous in muscles of patients with both genetic and non-genetic muscle diseases.
  Evidence (PMID 11602185; Homo sapiens, monocyte, skeletal muscle): The GM-CSF promoted cell survival and proliferation correlated with MEK-1 dependent ERK1/2, Elk-1 and CREB phosphorylation and Egr-1, c-Fos expression as well as with increased STAT-5, AP-1, c-Myb and NF-kappaB DNA-binding.
  Evidence (PMID 20219869; Homo sapiens, skeletal muscle): ERK1/2 activation is a component of the pathway through which many mitogenic growth factors can stimulate cell proliferation
  Evidence (PMID 19819937; Homo sapiens): In addition to the JAK2–STAT5 pathway, the Ras GTPase–extracellular signal-regulated kinase (Ras–ERK) pathway has also been implicated in signaling of IL-5 and is important for IL-5-dependent cell survival, proliferation and differentiation of eosinophils.
  Evidence (PMID 20219869; Mus musculus): Furthermore, stimulation of myoblasts with CCL2, CCL3, or CCL4 was sufficient to induce phosphorylation and activation of ERK1/2. This outcome may be functionally important because ERK1/2 activation is a component of the pathway through which many mitogenic growth factors can stimulate cell proliferation.

ERK1/2 (protein family) down-regulates the activity of MEK1/2 (protein family) by phosphorylation.
  Evidence (PMID 10567369; Homo sapiens, HEK-293 cell): An ERK2-binding site at the N terminus of MEK1 was reported to mediate their stable association. We examined the importance of this binding site in the feedback phosphorylation of mek1 on thr(292) and thr(386) by erk2
  Evidence (PMID 14993270; Chlorocebus aethiops, COS cell): We propose that activation of erk during adhesion creates a feedback system in which erk phosphorylates mek1 on t292, and this in turn blocks additional s298 phosphorylation in response to integrin signaling.

ERK1/2 (protein family) down-regulates FGFR1 [receptor] by phosphorylation at Ser777 (SMPLDQYsPSFPDTR).
  Evidence (PMID 23405013; Homo sapiens): Erk-mediated phosphorylation of fibroblast growth factor receptor 1 on ser777 inhibits signaling

ERK1/2 (protein family) up-regulates ESR1 [nuclear factor] by phosphorylation at Ser104 (FPPLNSVsPSPLMLL), Ser106 (PLNSVSPsPLMLLHP), Ser118 (LHPPPQLsPFLQPHG).
  Evidence (PMID 17615152; Homo sapiens, HeLa cell): In several estrogen response element-containing genes, the s118a mutation strongly reduced induction by e(2), and u0126 did not further reduce expression. Here, we show that serines 104 (s104) and 106 (s106) are also phosphorylated by mapk in vitro and upon stimulation of mapk activity in vivo.Phosphorylation at serines 104 and 106 by erk1/2 mapk is important for estrogen receptor-alpha activity
  Evidence (PMID 17615152; Homo sapiens, HeLa cell): In several estrogen response element-containing genes, the s118a mutation strongly reduced induction by e(2), and u0126 did not further reduce expression. Here, we show that serines 104 (s104) and 106 (s106) are also phosphorylated by mapk in vitro and upon stimulation of mapk activity in vivo.

ERK1/2 (protein family) down-regulates the activity of BRAF by phosphorylation at Ser151 (VARSNPKsPQKPIVR).
  Evidence (PMID 21478863; Homo sapiens, melanoma cell): We show that overactivation of the MAPK pathway, induced by the oncogenic Ras in melanoma, induces constitutive phosphorylation of BRAF on Ser151 by ERK, which inhibits NRAS-BRAF interaction

ERK1/2 (protein family) up-regulates Survival (phenotype) (indirect).
  Evidence (PMID 11602185; Homo sapiens, monocyte, skeletal muscle): The GM-CSF promoted cell survival and proliferation correlated with MEK-1 dependent ERK1/2, Elk-1 and CREB phosphorylation and Egr-1, c-Fos expression as well as with increased STAT-5, AP-1, c-Myb and NF-kappaB DNA-binding.
  Evidence (PMID 15526160; Homo sapiens, mast cell): Numerous studies have implicated the critical importance of the Ras/Erk pathway in cell division and survival

ERK1/2 (protein family) down-regulates BRAF by phosphorylation at Thr401 (STTGLSAtPPASLPG).
  Evidence (PMID 21135229; Homo sapiens): We show that b-raf is a calcineurin substrate;among calcineurin target residues on b-raf is t401, a site of negative feedback phosphorylation by erk1/2. Blocking calcineurin activity in _ cells prevents dephosphorylation of b-raf t401 and decreases b-raf and erk1/2 activities.

ERK1/2 (protein family) down-regulates the activity of SOS1 by phosphorylation at Ser1132 (TLPHGPRsASVSSIS), Ser1197 (KAYSPRYsISDRTSI), Ser1167 (ESAPAESsPSKIMSK).
  Evidence (PMID 20724475; Homo sapiens, lung, breast): ERK activation was sufficient for the SOS1 phosphorylation and resulting inhibition of EGF-induced Ras activation. This result also showed that SOS1 could be phosphorylated by ERK in the absence of association with EGFR at the plasma membrane, which is a phosphotyrosine-dependent process.
  Evidence (PMID 8816480; Chlorocebus aethiops, COS cell): In this report, we describe the identification of five map kinase sites (s-1137, s-1167, s-1178, s-1193, and s-1197) on hsos1Replacing the MAP kinase phosphorylation sites with alanine residues results in an increase in the binding affinity of Grb2 to hSos1

ERK1/2 (protein family) up-regulates the activity of JUN [nuclear factor] by phosphorylation.
  Evidence (PMID 23616010; Homo sapiens, SW-620 cell): The results revealed that PAR2-AP and FVIIa could upregulate c-Jun expression and c-Jun phosphorylation in SW620 cells in a time-dependent manner. The effect of FVIIa was significantly blocked by anti-TF and anti-PAR2 antibodies. Protein kinase C_ (PKC_) inhibitor safingol and extracellular signal-regulated kinase 1 and 2 (ERK1/2) inhibitor U0126 abrogated the activation of c-Jun
  Evidence (PMID 12509763; Homo sapiens, lung cancer cell line): Substrates for ERK1/2 include nuclear proteins such as C-JUN, this leads to activation of the AP-1 transcription factor, which is made up of FOS-JUN heterodimers.

ERK1/2 (protein family) down-regulates SOS1 by phosphorylation at Ser1178 (IMSKHLDsPPAIPPR), Ser1193 (QPTSKAYsPRYSISD).
  Evidence (PMID 20724475; Homo sapiens): ERK activation was sufficient for the SOS1 phosphorylation and resulting inhibition of EGF-induced Ras activation. This result also showed that SOS1 could be phosphorylated by ERK in the absence of association with EGFR at the plasma membrane, which is a phosphotyrosine-dependent process.

ERK1/2 (protein family) up-regulates the activity of E2F1 [nuclear factor] by phosphorylation.
  Evidence (PMID 23616010; Homo sapiens): Erk also undergoes rapid translocation into the nucleus, where it phosphorylates and activates a variety of transcription factor targets, including sp1, e2f, elk-1, and ap1.

ESR1 (Estrogen receptor) [nuclear factor] up-regulates the activity of AP1 (complex) [nuclear factor] by binding.
  Evidence (PMID 18247370; Homo sapiens): The primary conclusion of the results reported here is that ERα and c‐jun, c‐fos and ATF‐2, but not Fra‐2 AP‐1 factors interact "in vivo" with specific estrogen‐responsive regulatory sequences and AP‐1 cis‐elements within the F promoter of the human ERα gene in osteoblast‐like SaOS‐2 cells.

GRB2 (Growth factor receptor-bound protein 2) up-regulates the activity of SOS1 by relocalization.
  Evidence (PMID 8479541; Homo sapiens; GRB2 associated guanine nucleotide exchange factor Sos activates Ras through the exchange of GDP for GTP): Furthermore, our results indicate that the interaction domains of sos1 and grb2 have evolved so as to bind ligands not with maximal strength but with specificities and affinities that maintain cooperativity. Grb2 binds and activates sos, which then activates ras, and this activates p110 independently of p85.
  Evidence (PMID 23452850; Mus musculus, embryonic cell line; GRB2 associated guanine nucleotide exchange factor Sos activates Ras through the exchange of GDP for GTP): Interaction domains of sos1/grb2 are finely tuned for cooperative control of embryonic stem cell fate.
  Evidence (PMID 10570290; Homo sapiens, U-937 cell; GRB2 associated guanine nucleotide exchange factor Sos activates Ras through the exchange of GDP for GTP): Grb2 binds and activates sos, which then activates ras, and this activates p110 independently of p85.

SOS1 (Son of sevenless homolog 1) up-regulates KRAS as a guanine nucleotide exchange factor.
  Evidence (PMID 25624485; Homo sapiens; Ras proteins bind GDP/GTP and possess intrinsic GTPase activity.): Because the KRAS-GDP to KRAS-GTP transition catalyzed by the GEF, son of sevenless 1 (SOS1), represents the rate-limiting step for nucleotide exchange, disrupting the activating SOS1/KRAS protein interaction has also been the focus of drug development efforts

RHEB (GTP-binding protein Rheb) up-regulates the activity of mTORC1 (complex).
  Evidence (PMID 19222999; Homo sapiens): Recent studies document that Rheb activates mTORC1 via direct, GTP-dependent interaction with the peptidyl-prolyl-cis/trans-isomerase FKBP38, which is proposed to act as an inhibitor of mTORC1.
  Evidence (PMID 19299511; Mus musculus, 3T3-L1 cell): These results suggest that Rheb induces alteration in the binding of 4E-BP1 with mTORC1 to regulate mTORC1 activation.

TP53 (Cellular tumor antigen p53) [nuclear factor] down-regulates Proliferation (phenotype) (indirect).
  Evidence (PMID 7667317; Homo sapiens, fibroblast): P53 controls both the G2/M and the G1 cell cycle checkpoints and mediates reversible growth arrest in human fibroblasts

TP53 [nuclear factor] increases the expression of MDM2 by transcriptional regulation (indirect).
  Evidence (PMID 7958853; Mus musculus): The p53 tumor suppressor protein trans-activates mdm2 itself, which is therefore considered a component of a p53 negative feedback loop.

JUN (Transcription factor Jun) [nuclear factor] up-regulates Proliferation (phenotype) (indirect).
  Evidence (PMID 9878062; Homo sapiens): Functional data suggest that c-Jun is not merely a target for activation by many of the extracellular stimuli, but that it plays a role in mediating the cellular response. In the case of growth control, three lines of evidence suggest that the transcription factor AP-1, which is composed of Fos–Jun and Jun–Jun dimers, mediates cell proliferation in response to external growth signals in the form of peptide growth factors.

JUN [nuclear factor] increases the expression of CYP19A1 by transcriptional regulation (indirect).
  Evidence (PMID 19022561; Homo sapiens, endometrial cancer cell line): We found that both SF1 and LRH1 can transcriptionally cooperate with the AP-1 family members c-JUN and c-FOS, known to be associated with enhanced proliferation of endometrial carcinoma cells, to further enhance activation of the STAR, HSD3B2, and CYP19A1 PII promoters.

E2F1 (Transcription factor E2F1) [nuclear factor] up-regulates G1/S_transition (phenotype) (indirect).
  Evidence (PMID 21524151; Homo sapiens): In its hypophosphorylated state, pRb binds transcription factors of the E2F family which are required for cell cycle progression. As the level of CyclinD/Cdk4/6 complexes increases, pRb becomes phosphorylated and progression through G1 occurs. At a critical level of phosphorylation, E2F is released from pRb. This activates the transcription of CyclinE which complexes with Cdk2 to fully release pRb repression by further phosphorylation, establishing a positive feedback loop. E2F further promotes the transcription of S-phase genes. Thus, CyclinD/Cdk4/6 and CyclinE/Cdk2 together regulate S-phase entry via phosphorylating pRb, which controls pRb binding to E2F

AP1 (complex: FOS, JUN) [nuclear factor] up-regulates Proliferation (phenotype) (indirect).
  Evidence (PMID 9878062; Homo sapiens): AP‐1 proteins, including c‐Fos and c‐Jun, are prominent nuclear targets of growth factor induced signaling, making AP‐1 a candidate nuclear effector of growth factor induced proliferation.

KRAS (GTPase KRas) up-regulates PIK3CA by binding.
  Evidence (PMID 21779497; Homo sapiens): Grb2 binds and activates sos, which then activates ras, and this activates p110 independently of p85./it was also described that ras interacts with pi3k in a direct manner./lysine residue 227 is essential for the interaction of ras with pi3k phosphatidylinositol 3-kinase (pi3k) is one of the main effector pathways of ras, regulating cell growth, cell cycle entry, cell survival, cytoskeleton reorganization, and metabolism.

KRAS up-regulates the activity of BRAF by binding.
  Evidence (PMID 21779497; Homo sapiens): The raf family of proteins (raf-1, a-raf, and b-raf) is serine/threonine kinases that bind to the effector region of ras-gtp, thus inducing translocation of the protein to the plasma membrane. Once there, raf proteins are activated and phosphorylated by different protein kinases.

CYP19A1 (Aromatase) up-regulates the quantity of 17beta-estradiol (small molecule) by chemical modification.
  Evidence (PMID 395188; Homo sapiens): Studies show that aromatization (a reaction sequence unique in steroid biosynthesis) of androgens to estrogens is not limited to the female reproductive organs but also occurs in extragonadal tissue. Aromatization involves the loss of the angular C-19 methyl group and cis elimination of the 1beta and 2beta hydrogens from the androgen precursors, androstenedione and testosterone, to yield estrone and estradiol, respectively. In men, the production of estrone is 18 ug/day and is mainly extraglandular. Aromatase activity has also been shown in a variety of tissues in mammalian and other species.

17beta-estradiol (small molecule) up-regulates ESR1 [nuclear factor] by chemical activation.
  Evidence (PMID 17478088; Homo sapiens, breast cancer cell): Oestrogen receptors (er)alpha and beta modify the expression of genes involved in cell growth, proliferation and differentiation through binding to oestrogen response elements (eres) located in a number of gene promoters.

Genes: AKT1, AKT1S1, AKT2, AKT3, BRAF, CCND1, CDK4, CDKN2A, CYP19A1, DEPTOR, E2F1, ESR1, FGF1, FGFR1, FOS, FRS2, GRB2, INS, INSR, IRS1, JUN, KRAS, MAP2K1, MAP2K2, MAPK1, MAPK3, MDM2, MLST8, MTOR, PDPK1, PIK3CA, PTEN, RB1, RHEB, RPTOR, SOS1, TP53, TSC1, TSC2